Relations of Homo sapiens CNIH3 in Comparative Toxicogenomics Database, through Pathway Commons
Pathway Commons computed the links between genes from records about chemicals. Many just mean that two genes share a chemical or a treatment in the cited papers.

CNIH3 is affected by 17beta-estradiol [PMID 17404688, 20660070]; 8-Br-cAMP [PMID 22079614]; Aflatoxin B2 alpha [PMID 30157460]; CGP 52608 [PMID 28238834]; Licochalcone B [PMID 33647349]; Resveratrol [PMID 23557933]; S-(1,2-dichlorovinyl)-L-cysteine [PMID 35811015]; aflatoxin B1 [PMID 30157460]; all-trans-retinoic acid [PMID 33167477]; amiodarone [PMID 19774075]; benzo[a]pyrene [PMID 20064835, 27901495, 30157460]; benzo[a]pyrene diol epoxide I [PMID 20382639]; benzo[e]pyrene [PMID 30157460]; bisphenol A [PMID 25047013, 27685785, 34947998]; butanal [PMID 26079696]; cadmium atom [PMID 31738976]; cisplatin [PMID 19561079]; cyclosporin A [PMID 27989131]; dexamethasone [PMID 25047013]; lead(0) [PMID 28903495]; lipopolysaccharide [PMID 35811015]; methapyrilene [PMID 30157460]; paracetamol [PMID 22230336]; phenobarbital [PMID 19084549]; poly(ethylene glycol) [PMID 24888373].
CNIH3 is affected by progesterone [PMID 17404688, 20660070]; propanal [PMID 26079696]; silicon dioxide [PMID 23806026]; temozolomide [PMID 31758290]; valproic acid [PMID 25979313].
CNIH3 is in a complex with RORA.